DNAJC13
Organism: Homo sapiens
Identifier: O75165
Protein name: DnaJ homolog subfamily C member 13

Regulation collected from pathway and interaction resources:
AR (Androgen receptor) regulates transcription of DNAJC13 [HTRIdb; PMID 20610535]
FOXP3 (Forkhead box protein P3) regulates transcription of DNAJC13 [HTRIdb; PMID 20554955]

Intercellular roles and location: intracellular, transmembrane